PPM1F (protein phosphatase, Mg2+/Mn2+ dependent, 1F)
Signalling relations curated in SPIKE. Organism: Homo sapiens.

- Downstream: PPM1F inhibits (-) PAK1 by dephosphorylation [Koh 2002, PMID 11864573]
- Interacts with: MARS1 (IP) [PMID 16169070]